Regulon: L19_leader regulon
Species: Clostridium nexile DSM 1787
Database: RegPrecise 3
Biological process: Ribosome biogenesis
Regulator family: RF00556
Regulog: L19_leader - Clostridiaceae
Regulator type: RNA regulatory element
Size: 1 genes in 1 operons
Method: comparative genomics reconstruction; positions are relative to the first gene's start codon

Regulated operons:
Operon rplS
  Element: AGAGATGGTCCTCTG... at -64 (score 27.5)
  rplS (CLONEX_03041): LSU ribosomal protein L19p
